Uproleselan sodium (USAN)
KEGG drug D11310

Properties
Formula: C60H108N3O27. Na
Exact mass: 1325.7068
Mol weight: 1326.49

Efficacy
Antineoplastic, Selectin inhibitor

Targets
SELE (CD62E)

Pathways of the targets
Cell adhesion molecules (hsa04514)

Classification
Target-based classification of drugs > Cell surface molecules and ligands > Cell adhesion molecules: other families > Selectins > SELE (CD62E)

Comment
Chemical structure group: DG02990

Cross-references
CAS: 1914993-95-5
PubChem: 384585288
